itgav (ZFIN:ZDB-GENE-060616-382)
GO-CAM causal activity model. Organism: Danio rerio.

Annotated activities:
- itgav acts causally upstream of or within angiogenesis [PMID 22206757]
- itgav acts causally upstream of or within Kupffer's vesicle development [PMID 20843856]
- itgav acts causally upstream of or within cell migration [PMID 24599960]
- itgav acts causally upstream of or within blood vessel development [PMID 22206757]
- itgav acts causally upstream of or within cell migration involved in gastrulation [PMID 20843856]
- itgav acts causally upstream of or within axis elongation involved in somitogenesis [PMID 23810535]
- itgav acts causally upstream of or within endothelial cell proliferation [PMID 22206757]
- itgav has protein binding [PMID 17626277]
Other statements:
- itgav (part of integrin complex) [PMID 17626277]